# 2-Methylbutanoyl-CoA + 5 Methylmalonyl-CoA + 7 Malonyl-CoA + 9 NADPH + 9 H+ <=> 6,8a-Seco-6,8a-deoxy-5-oxoavermectin ''1a'' aglycone + 12 CO2 + 13 CoA + 6 H2O + 9 NADP+
KEGG reaction R06481

## Equation
2-Methylbutanoyl-CoA + 5 Methylmalonyl-CoA + 7 Malonyl-CoA + 9 NADPH + 9 H+ <=> 6,8a-Seco-6,8a-deoxy-5-oxoavermectin ''1a'' aglycone + 12 CO2 + 13 CoA + 6 H2O + 9 NADP+

## Compounds
- H2O (C00001, H2O)
- NADPH (C00005, C21H30N7O17P3)
- NADP+ (C00006, C21H29N7O17P3)
- CoA (C00010, C21H36N7O16P3S)
- CO2 (C00011, CO2)
- H+ (C00080, H)
- Malonyl-CoA (C00083, C24H38N7O19P3S)
- 2-Methylbutanoyl-CoA (C01033, C26H44N7O17P3S)
- Methylmalonyl-CoA (C02557, C25H40N7O19P3S)
- 6,8a-Seco-6,8a-deoxy-5-oxoavermectin ''1a'' aglycone (C11977, C34H48O7)

## Substrate-product pairs
- NADPH / NADP+ (RC00001)
- CoA / Malonyl-CoA (RC00004)
- CoA / 2-Methylbutanoyl-CoA (RC00004)
- CoA / Methylmalonyl-CoA (RC00004)
- 2-Methylbutanoyl-CoA / 6,8a-Seco-6,8a-deoxy-5-oxoavermectin ''1a'' aglycone (RC02913)
- Methylmalonyl-CoA / 6,8a-Seco-6,8a-deoxy-5-oxoavermectin ''1a'' aglycone (RC02915)
- Methylmalonyl-CoA / 6,8a-Seco-6,8a-deoxy-5-oxoavermectin ''1a'' aglycone (RC02920)
- Methylmalonyl-CoA / 6,8a-Seco-6,8a-deoxy-5-oxoavermectin ''1a'' aglycone (RC02921)
- Methylmalonyl-CoA / 6,8a-Seco-6,8a-deoxy-5-oxoavermectin ''1a'' aglycone (RC02922)
- Malonyl-CoA / 6,8a-Seco-6,8a-deoxy-5-oxoavermectin ''1a'' aglycone (RC02924)
- Malonyl-CoA / 6,8a-Seco-6,8a-deoxy-5-oxoavermectin ''1a'' aglycone (RC02925)
- Malonyl-CoA / 6,8a-Seco-6,8a-deoxy-5-oxoavermectin ''1a'' aglycone (RC02926)
- Malonyl-CoA / 6,8a-Seco-6,8a-deoxy-5-oxoavermectin ''1a'' aglycone (RC02927)
- Malonyl-CoA / 6,8a-Seco-6,8a-deoxy-5-oxoavermectin ''1a'' aglycone (RC02928)
- Malonyl-CoA / 6,8a-Seco-6,8a-deoxy-5-oxoavermectin ''1a'' aglycone (RC02929)
- Malonyl-CoA / 6,8a-Seco-6,8a-deoxy-5-oxoavermectin ''1a'' aglycone (RC02930)

## Pathways
- Biosynthesis of 12-, 14- and 16-membered macrolides (map00522)
- Metabolic pathways (map01100)
- Biosynthesis of secondary metabolites (map01110)

## Modules
- Avermectin biosynthesis, 2-methylbutanoyl-CoA/isobutyryl-CoA => 6,8a-Seco-6,8a-deoxy-5-oxoavermectin 1a/1b aglycone => avermectin A1a/B1a/A1b/B1b (M00777)

## Orthologs
- avermectin polyketide synthase AveA1 (aveA1, K14371)
- avermectin polyketide synthase AveA2 (aveA2, K24567)
- avermectin polyketide synthase AveA3 (aveA3, K24568)
- avermectin polyketide synthase AveA4 (aveA4, K24569)

## Comment
- type I polyketide synthase, AveA1-4
